RHEA:87195: beta-D-3-sulfogalactosyl-(1->4)-beta-D-glucosyl-(1<->1')-N-acylsphing-4-enine + H2O = a beta-D-Gal-(1->4)-beta-D-Glc-(1<->1)-Cer(d18:1(4E)) + sulfate + H(+)

Left side:
- beta-D-3-sulfogalactosyl-(1->4)-beta-D-glucosyl-(1<->1')-N-acylsphing-4-enine [1-(3-O-sulfo-β-D-galactosyl-(1→4)-β-D-glucosyl)-N-acylsphingosine(1−)]: CHEBI:78426; formula C31H55NO16SR, charge -1; SMILES [1*]C(=O)N[C@@H](CO[C@@H]1O[C@H](CO)[C@@H](O[C@@H]2O[C@H](CO)[C@H](O)[C@H](OS(=O)(=O)[O-])[C@H]2O)[C@H](O)[C@H]1O)[C@H](O)/C=C/CCCCCCCCCCCCC
- H2O [water]: CHEBI:15377; formula H2O, charge 0; SMILES O
Right side:
- a beta-D-Gal-(1->4)-beta-D-Glc-(1<->1)-Cer(d18:1(4E)) [β-D-galactosyl-(1→4)-β-D-glucosyl-(1↔1)-N-acylsphingosine]: CHEBI:17950; formula C31H56NO13R, charge 0; SMILES *C(=O)N[C@@H](CO[C@@H]1O[C@H](CO)[C@@H](O[C@@H]2O[C@H](CO)[C@H](O)[C@H](O)[C@H]2O)[C@H](O)[C@H]1O)[C@H](O)/C=C/CCCCCCCCCCCCC
- sulfate: CHEBI:16189; formula O4S, charge -2; SMILES O=S(=O)([O-])[O-]
- H(+) [hydron]: CHEBI:15378; formula H, charge 1; SMILES [H+]
Reaction SMILES (left to right): [1*]C(=O)N[C@@H](CO[C@@H]1O[C@H](CO)[C@@H](O[C@@H]2O[C@H](CO)[C@H](O)[C@H](OS(=O)(=O)[O-])[C@H]2O)[C@H](O)[C@H]1O)[C@H](O)/C=C/CCCCCCCCCCCCC.[H]O[H]>>*C(=O)N[C@@H](CO[C@@H]1O[C@H](CO)[C@@H](O[C@@H]2O[C@H](CO)[C@H](O)[C@H](O)[C@H]2O)[C@H](O)[C@H]1O)[C@H](O)/C=C/CCCCCCCCCCCCC.O=S(=O)([O-])[O-].[H+]
Status: preliminary, chemically balanced.

Enzymes curated in Swiss-Prot (3 proteins, 3 organisms):
- Bos taurus (Bovine): ARSA, Arylsulfatase A (Q08DD1; physiological direction left-to-right; by similarity)
- Homo sapiens (Human): ARSA, Arylsulfatase A (P15289; physiological direction left-to-right; by similarity)
- Mus musculus (Mouse): Arsa, Arylsulfatase A (P50428; physiological direction left-to-right; curator inference; PMID:11919180)

Literature: PMID:11919180
